Dually Modified Transmembrane Proteoglycans in Development and Disease
Dually Modified Transmembrane Proteoglycans in Development and Disease. Laura M. Jenkins, et al. Cytokine Growth Factor Rev. ;39:124-136. PMC5866756, F4

Betaglycan is internalized via a (1) clathrin-independent (lipid raft/caveolin-mediated) pathway or (2) a clathrin-dependent mechanism. Clathrin dependent endocytosis increases signal transduction via (3) betaglycan association with SARA in early endosomes. This SARA-betaglycan interaction leads to recycling of betaglycan back to the cell surface to continue signal transduction. To degrade betaglycan and downregulate signaling, (4) TβRII phosphorylates betaglycan at Threonine 841, increasing (5) betaglycan association with β-arrestin2 and (6) caveolin-mediated internalization and degradation of betaglycan. Additionally, betaglycan’s cytoplasmic domain can be (7) cleaved by γ-secretase to release the cytoplasmic domain and enhance growth factor signaling. Abbreviations: CS: Chondroitin Sulfate, HS: Heparan Sulfate, T841: Threonine 841, TβRII: Transforming Growth Factor β Receptors II, SARA: SMAD Anchor for Receptor Activation.
